MRGPRX3 (Homo sapiens): relations recorded in Comparative Toxicogenomics Database
Gene-to-gene relations here were derived automatically, often by joining two papers through a shared chemical. They need not mean that one gene acts on the other.

MRGPRX3 has its expression controlled by TGFB1 [PMID 30165855].
MRGPRX3 is affected by 17beta-estradiol [PMID 30165855]; N(alpha)-methyl-L-tryptophan [PMID 31054353]; benzo[a]pyrene [PMID 27901495]; crocidolite asbestos [PMID 24160326]; fonofos [PMID 22847954]; parathion [PMID 22847954]; quercetin [PMID 21632981]; sodium arsenite [PMID 34032870]; terbufos [PMID 22847954].